sf3a3 (ZFIN:ZDB-GENE-040908-1)
GO-CAM causal activity model. Organism: Danio rerio.

Annotated activities:
- sf3a3 acts causally upstream of or within hematopoietic stem cell differentiation [PMID 19332767]